# Chalcone isomerase (CHI1, UniProt P41088)

Organism: Arabidopsis thaliana
EC: 5.5.1.6

## Reactions catalysed
Chalconaringenin => Naringenin
Isoliquiritigenin => Liquiritigenin
Pinocembrin chalcone => Pinocembrin
Butein => Butin

## Function
Chalcone isomerase (CHI), located on the cytosolic side of the endoplasmic reticulum, catalyzes the fifth reaction in the flavonoid biosynthesis pathway whereby naringenin chalcone is converted into naringenin.